Reaction: H2O + Behenoyl-CoA <-> Coenzyme A + Behenic acid (SABIO-RK)

Mus musculus: palmitoyl-CoA hydrolase (EC 3.1.2.2), Acot3 (Q9QYR7). Source: Molecular cloning and characterization of two mouse peroxisome proliferator-activated receptor alpha (PPARalpha)-regulated peroxisomal acyl-CoA thioesterases (PMID 15007068).
  Behenoyl-CoA + H2O => Coenzyme A + Behenic acid; tissue liver; recombinant; pH 7.4; concentration(Behenoyl-CoA) 0 to 2.5e-05 M, Vmax 6.167e-06 mol s^-1 g^-1, Km(Behenoyl-CoA) 2.3e-06 M